small regulatory RNA GcvB
KEGG ortholog K18521
Symbol: gcvB

Pathways
- Biofilm formation - Escherichia coli (map02026)

Functional classification
- KEGG Orthology (KO) > Brite Hierarchies > Protein families: genetic information processing > Messenger RNA biogenesis
- KEGG Orthology (KO) > Brite Hierarchies > RNA family > Non-coding RNAs
- Messenger RNA biogenesis > Prokaryotic type > Bacterial mRNA degradation factors > Other RNA degradation factors > Bacterial Small RNA Regulators
- Non-coding RNAs > Other RNA > Unclassified

Genes in model organisms
- Escherichia coli K-12 MG1655: gcvB

References
- Jin Y et al. Small noncoding RNA GcvB is a novel regulator of acid resistance in Escherichia coli. BMC Genomics 10:165 (2009) doi:10.1186/1471-2164-10-165
